MNXR171619: reaction in the MetaNetX namespace

Reaction: (E)-caffeoyl-CoA + quercetin 3-O-beta-D-glucosyl-(1->2)-beta-D-glucoside = H(+) + CoA + quercetin 3-O-[(6-O-[(E)-caffeoyl]-beta-D-glucosyl)-(1->2)-beta-D-glucoside]
Mass and charge balanced.
Compounds:
- (E)-caffeoyl-CoA (MNXM1369521; chebi:87136), C30H38N7O19P3S, charge -4, SMILES CC(C)(COP(=O)([O-])OP(=O)([O-])OC[C@H]1O[C@@H](N2C=NC3=C2N=CN=C3N)[C@H](O)[C@@H]1OP(=O)([O-])[O-])[C@@H](O)C(=O)NCCC(=O)NCCSC(=O)/C=C/C1=CC=C(O)C(O)=C1
- quercetin 3-O-beta-D-glucosyl-(1->2)-beta-D-glucoside (MNXM165097; chebi:144438), C27H29O17, charge -1, SMILES O=C1C(O[C@@H]2O[C@H](CO)[C@@H](O)[C@H](O)[C@H]2O[C@@H]2O[C@H](CO)[C@@H](O)[C@H](O)[C@H]2O)=C(C2=CC(O)=C(O)C=C2)OC2=C1C(O)=CC([O-])=C2
- H(+) (MNXM1; mnx:PROTON), H, charge 1, SMILES [H+]
- CoA (MNXM727276; chebi:57287), C21H32N7O16P3S, charge -4, SMILES CC(C)(COP(=O)([O-])OP(=O)([O-])OC[C@H]1O[C@@H](N2C=NC3=C2N=CN=C3N)[C@H](O)[C@@H]1OP(=O)([O-])[O-])[C@@H](O)C(=O)NCCC(=O)NCCS
- quercetin 3-O-[(6-O-[(E)-caffeoyl]-beta-D-glucosyl)-(1->2)-beta-D-glucoside] (MNXM747716; chebi:144440), C36H34O20, charge -2, SMILES O=C(/C=C/C1=CC=C(O)C(O)=C1)OC[C@H]1O[C@@H](O[C@H]2[C@H](OC3=C(C4=CC(O)=C(O)C=C4)OC4=C(C3=O)C([O-])=CC([O-])=C4)O[C@H](CO)[C@@H](O)[C@@H]2O)[C@H](O)[C@@H](O)[C@@H]1O

The same reaction in each source database:
- Rhea 61176: quercetin 3-O-beta-D-glucosyl-(1->2)-beta-D-glucoside + (E)-caffeoyl-CoA = quercetin 3-O-[(6-O-[(E)-caffeoyl]-beta-D-glucosyl)-(1->2)-beta-D-glucoside] + CoA + H(+)
